Pathway figure: Selenium absorption and metabolism
Paper: The Relevance of Selenium Status in Rheumatoid Arthritis. Francisco Javier Turrubiates-Hernández, et al. Nutrients. 2020 Oct;12(10):3007. PMC7601319, F1

Caption: Selenium absorption and metabolism. The organic and inorganic Se sources are absorbed mainly in the small intestine. Organic Se is absorbed mainly through B(0)AT1 and rBAT, whereas inorganic Se is absorbed through SLC26. The liver and other tissues such as muscle and mammary gland are able to capture Se sources from circulation. Sec, selenite, and selenate form a metabolic reserve, whereas SeMet is incorporated into various proteins in place of methionine. The remaining SeMet is converted to Sec via the transsulfuration pathway. The organic Sec sources are converted to HSe− by the SCLY or transselenation, whereas the inorganic Se sources (selenite and selenate) are converted to HSe− by the TRXR in the liver. The glutathione–glutaredoxin pathway is also involved in the production of HSe− from inorganic Se. HSe−, through SPS2, is converted to Se-phosphate, necessary for the formation of Sec-tRNA[Ser]Sec. The liver synthesizes SeP, which is responsible for the transport of Se through plasma to other tissues (not shown in image). Se, selenium; SeMet, selenomethionine; Sec, selenocysteine; B(0)AT1, sodium-dependent neutral amino acid transporter; rBAT, neutral and basic amino acid transport protein; SLC26, solute carrier 26; SCLY, selenocysteine β-lyase; TRXR, thioredoxin reductase pathway; HSe−, selenide; SPS2, selenophosphate synthetase 2; Se-phosphate, selenophosphate; SeP, selenoprotein P.
